kcnd3 (ZFIN:ZDB-GENE-030131-5626)
GO-CAM causal activity model. Organism: Danio rerio.

Annotated activities:
- kcnd3 has voltage-gated potassium channel activity [PMID 18261223]